Organism: Clostridia-1
Source: RegPrecise 3
Regulator type: Transcription factor
Regulation mode: repressor
Genomes: Clostridium beijerincki NCIMB 8052 (6 genes); Clostridium perfringens ATCC 13124 (7 genes); Clostridium tetani E88 (5 genes); Clostridium acetobutylicum ATCC 824 (7 genes); Clostridium novyi NT (6 genes); Clostridium botulinum A str. ATCC 3502 (7 genes); Clostridium kluyveri DSM 555 (7 genes); Clostridium butyricum 5521 (6 genes)
Most common sites: TTAGCACTCGAGGTTAATGAGTGCTAA, TTAGCACTCGACAATGATGAGTGCTAA, TTAGCACTCGTTCAGAGTGAGTGCTAA, TTAGCACTCTATATTAATGAGTGCTAA, TTAGCACTCAAGTTGTTAGAGTGCTAA, TTAGCACTCAACAAGAGTGAGTGCTAA

Regulated gene orthologs, most conserved first:
- hrcA (Heat-inducible transcription repressor HrcA): 8 of 8 genomes (Cbei_0828, CPF_2292, CTC02033, CAC1280, NT01CX_0059, CBO2961, CKL_0900, CBY_3533)
- grpE (Heat shock protein GrpE): 8 of 8 genomes (Cbei_0829, CPF_2291, CTC02032, CAC1281, NT01CX_0058, CBO2960, CKL_0901, CBY_3532)
- dnaK (Chaperone protein DnaK): 8 of 8 genomes (Cbei_0830, CPF_2290, CTC02031, CAC1282, NT01CX_0057, CBO2959, CKL_0902, CBY_3531)
- dnaJ (Chaperone protein DnaJ): 8 of 8 genomes (Cbei_0831, CPF_2289, CTC02030, CAC1283, NT01CX_0056, CBO2958, CKL_0903, CBY_3530)
- groES (Heat shock protein 60 family co-chaperone GroES): 7 of 8 genomes (Cbei_0328, CPF_2574, CAC2704, NT01CX_0463, CBO3299, CKL_0463, CBY_3050)
- groEL (Heat shock protein 60 family chaperone GroEL): 7 of 8 genomes (Cbei_0329, CPF_2573, CAC2703, NT01CX_0462, CBO3298, CKL_0464, CBY_3051)
- htpG (Chaperone protein HtpG): 5 of 8 genomes (CPF_0417, CTC01489, CAC3315, CBO1985, CKL_2212)

Regulog: HrcA - Clostridia-1
Biological process: Heat shock response
Effector: Heat shock
Regulator family: HrcA
